Organism: Bacillus subtilis 168
Source: DBTBS 4.1
Positions: relative to the transcription start

Activated targets (2):
Operon yvcRS
  - yvcR: Mascher T, et al. (2003): DP,HB
  - yvcS

Regulon: YvcP regulon
Two component system: yvcP(RR) / yvcQ(HK)
